transcription factor creb and its extracellular signals
Signed pathway graph from BioCarta. Organism: Homo sapiens.
Genes (9): AKT1, CALM3, GRB2, HRAS, MAPK14, PDPK1, PRRT2, RPS6KA1, RPS6KA5

Ca2+ activates or gives rise to (+) Ca2+; PKC
GTP activates or gives rise to (+) HRAS; GDP
ATP activates or gives rise to (+) cAMP
CaM/Ca ++ is a complex of CaM, Ca2+
CAMKII/CaM/Ca ++/CaM/Ca ++ is a complex of CaM/Ca ++, CAMKII (8)
CAMKII/CaM/Ca ++/CaM/Ca ++/CaM/Ca ++/CaM/Ca ++ is a complex of CaM/Ca ++, CAMKII/CaM/Ca ++/CaM/Ca ++
CAMKII/CaM/Ca ++/CaM/Ca ++/CaM/Ca ++/CaM/Ca ++ activates or gives rise to (+) CAMKII/CaM/Ca ++/CaM/Ca ++/CaM/Ca ++/CaM/Ca ++; CREB/CREB
DAG activates or gives rise to (+) PKC
PKC activates or gives rise to (+) HRAS
HRAS activates or gives rise to (+) HRAS; GDP
ERK1/ERK2 activates or gives rise to (+) RPS6KA1
RPS6KA1 activates or gives rise to (+) CREB/CREB
GF/GF R is a complex of GF R, GF
GF/GF R activates or gives rise to (+) PI3K; SHC/GRB2/SOS-1
SHC/GRB2/SOS-1 activates or gives rise to (+) GDP
PI3K activates or gives rise to (+) PIP3
MAPK14 activates or gives rise to (+) MSK1
MSK1 activates or gives rise to (+) CREB/CREB
NT/GPCR/AC/G-alpha-s is a complex of GPCR/AC/G-alpha-s, NT (neurotransmitter)
NT/GPCR/AC/G-alpha-s activates or gives rise to (+) cAMP
cAMP activates or gives rise to (+) PKA
PKA activates or gives rise to (+) CREB/CREB
PIP2 activates or gives rise to (+) PIP3
PIP3 activates or gives rise to (+) PDPK1
PDPK1 activates or gives rise to (+) AKT1
AKT1 activates or gives rise to (+) CREB/CREB